MNXR121551: reaction in the MetaNetX namespace

Reaction: adenosine 3',5'-bisphosphate (MNXM1103458) + a 6-sulfo-sialyl Lewis x epitope (MNXM166762) = 3'-phosphoadenylyl sulfate (MNXM1104555) + a sialyl-Lewis x epitope (MNXM735773)
Not balanced or not checked.
EC numbers: 2.8.2

The same reaction in each source database:
- MetaCyc RXN-18262: 3'-phosphoadenylyl-sulfate + a sialyl-Lewis x epitope => adenosine 3',5'-bisphosphate + a 6-sulfo-sialyl Lewis x epitope + H+
